Kinetic measurements of one enzymatic reaction
Mus musculus: ethylmalonyl-CoA decarboxylase (EC 4.1.1.94), Echdc1 (Q9D9V3). Source: Ethylmalonyl-CoA decarboxylase, a new enzyme involved in metabolite proofreading (PMID 22016388).
  - forward direction; tissue brain; recombinant; pH 7.1, 30 °C; Km((S)-2-Methyl-3-oxopropanoyl-CoA) 3.1e-06 ± 5e-07 M, kcat/Km((S)-2-Methyl-3-oxopropanoyl-CoA) 5.1e+05 M^-1 s^-1, kcat 1.61 ± 0.1 s^-1
  - forward direction; tissue brain; inhibited by ATP; rate law Competitive inhibition; recombinant; pH 7.1, 30 °C; concentration(ATP) 0.005 M, kcat 1.68 ± 0.03 s^-1, kcat/Km((S)-2-Methyl-3-oxopropanoyl-CoA) 1.1e+05 M^-1 s^-1, Km((S)-2-Methyl-3-oxopropanoyl-CoA) 1.51e-05 ± 7e-07 M

Reaction: (S)-2-Methyl-3-oxopropanoyl-CoA <-> CO2 + Propanoyl-CoA (SABIO-RK)